MNXR200166: reaction in the MetaNetX namespace

Reaction: 4,5-dihydroxycyclohexene-1-carboxyl-[FkbB polyketide synthase] (MNXM1562784) + H(+) (MNXM1) + NADPH (MNXM738702) = (1R,3R,4R)-3,4-dihydroxycyclohexa-1-carboxyl-[FkbB polyketide synthase] (MNXM1562785) + NADP(+) (MNXM5)
Mass and charge balanced.
Compounds:
- 4,5-dihydroxycyclohexene-1-carboxyl-[FkbB polyketide synthase] (MNXM1562784; metacycM:CPLX-85421), C21H33N3O11PS*2, charge -1, SMILES [*]N[C@@H](COP(=O)([O-])OCC(C)(C)[C@@H](O)C(=O)NCCC(=O)NCCSC(=O)C1=CC[C@@H](O)[C@H](O)C1)C([*])=O
- H(+) (MNXM1; mnx:PROTON), H, charge 1, SMILES [H+]
- NADPH (MNXM738702; chebi:57783), C21H26N7O17P3, charge -4, SMILES NC(=O)C1=CN([C@@H]2O[C@H](COP(=O)([O-])OP(=O)([O-])OC[C@H]3O[C@@H](N4C=NC5=C4N=CN=C5N)[C@H](OP(=O)([O-])[O-])[C@@H]3O)[C@@H](O)[C@H]2O)C=CC1
- (1R,3R,4R)-3,4-dihydroxycyclohexa-1-carboxyl-[FkbB polyketide synthase] (MNXM1562785; metacycM:CPLX-85422), C21H35N3O11PS*2, charge -1, SMILES [*]N[C@@H](COP(=O)([O-])OCC(C)(C)[C@@H](O)C(=O)NCCC(=O)NCCSC(=O)[C@@H]1CC[C@@H](O)[C@H](O)C1)C([*])=O
- NADP(+) (MNXM5; chebi:58349), C21H25N7O17P3, charge -3, SMILES NC(=O)C1=CC=C[N+]([C@@H]2O[C@H](COP(=O)([O-])OP(=O)([O-])OC[C@H]3O[C@@H](N4C=NC5=C4N=CN=C5N)[C@H](OP(=O)([O-])[O-])[C@@H]3O)[C@@H](O)[C@H]2O)=C1

The same reaction in each source database:
- MetaCyc RXN-23623: (1R,3R,4R)-3,4-dihydroxycyclohexa-1-carboxyl-[FkbB polyketide synthase] + NADP+ <= 4,5-dihydroxycyclohexene-1-carboxyl-[FkbB polyketide synthase] + NADPH + H+
